Pathway figure: KEGG B cell signaling pathway after tissue specific and PPI-based tuning in CD19 B cells
Paper: CyKEGGParser: tailoring KEGG pathways to fit into systems biology analysis workflows. Lilit Nersisyan, et al. F1000Res. 2014;3:145. PMC4215754, F4
Automatic matches of the figure's words to Homo sapiens gene names (unchecked): CD22, CD72, SYK, RAC2, VAV2, BLNK, NFATC2, GRB2, SOS2, KRAS, SOS1, COPE, RAF1, HRAS, CARD11, BCL10, CHUK, NFKBIA, NFKBIB, IKBKB, PIK3CA, NFKB1, AKT1

Caption: Tissue-based tuning was performed with 25 percentile gene expression threshold. The confidence score for PPI-based tuning was set to 0.8 and all database sources were included.
